a peptidoglycan with D,D cross-link (E. faecium) (cpd23346) in ModelSEED biochemistry

formula C224H366N43O86P2R3, charge -2, mass 4868.0; SMILES *O[C@@H]1O[C@H](CO)[C@@H](O[C@@H]2O[C@H](CO)[C@@H](O[C@@H]3O[C@H](CO)[C@@H](O[C@@H]4O[C@H](CO)[C@@H](O*)[C@H](O)[C@H]4NC(C)=O)[C@H](O[C@H](C)C(=O)NC(C)C(=O)N[C@H](CCC(=O)N[C@H](CCCCNC(=O)C[C@@H](N)C(=O)NC(=O)[C@H](C)NC(=O)[C@@H](CCCCNC(=O)C[C@@H]([NH3+])C(N)=O)NC(=O)CC[C@@H](NC(=O)C(C)NC(=O)[C@@H](C)O[C@@H]4[C@@H](NC(C)=O)[C@H](O[C@H]5[C@H](O)[C@@H](NC(C)=O)[C@H](O[C@H]6[C@H](O[C@H](C)C(=O)NC(C)C(=O)N[C@H](CCC(=O)N[C@H](CCCCNC(=O)C[C@@H]([NH3+])C(N)=O)C(=O)N[C@@H](C)C(=O)N[C@@H](C)C(=O)[O-])C(N)=O)[C@@H](NC(C)=O)[C@@H](OP(=O)([O-])OP(=O)([O-])OC/C=C(/C)CC/C=C(/C)CC/C=C(/C)CC/C=C(/C)CC/C=C(/C)CC/C=C(/C)CC/C=C(/C)CC/C=C(/C)CC/C=C(\C)CC/C=C(\C)CCC=C(C)C)O[C@@H]6CO)O[C@@H]5CO)O[C@H](CO)[C@H]4O[C@@H]4O[C@H](CO)[C@@H](O*)[C@H](O)[C@H]4NC(C)=O)C(N)=O)C(=O)N[C@@H](C)C(=O)N[C@@H](C)C(=O)[O-])C(N)=O)[C@H]3NC(C)=O)[C@H](O)[C@H]2NC(C)=O)[C@H](O[C@H](C)C(=O)NC(C)C(=O)N[C@H](CCC(=O)N[C@H](CCCCNC(=O)C[C@@H]([NH3+])C(N)=O)C(=O)N[C@@H](C)C(=O)N[C@@H](C)C(=O)[O-])C(N)=O)[C@H]1NC(C)=O

Synonyms: a peptidoglycan tetramer with a D,D cross-link (Enterococcus faecium); a peptidoglycan with D,D cross-links (Enterococcus faecium)

MetaCyc CPD-12311

Formed in:
- 3 H2O + 2 a peptidoglycan dimer (E. faeciums) <=> 4 D-Alanine + Bactoprenyl diphosphate + a peptidoglycan with D,D cross-link (E. faecium) (rxn21663, EC 3.4.16.4)
- 2 a peptidoglycan dimer (E. faeciums) <=> D-Alanine + a peptidoglycan with D,D cross-link (E. faecium) (rxn45479)
- a peptidoglycan internal segment (E. faecium, tetrapeptide) + a nascent peptidoglycan (E. faeciums) <=> D-Alanine + a peptidoglycan with D,D cross-link (E. faecium) (rxn57237)